MNXR200041: phospholipid-hydroperoxide glutathione peroxidase

Reaction: glutathione disulfide + 8(S)-HETE + H2O = H(+) + 2 glutathione + (8S)-hydroperoxy-(5Z,9E,11Z,14Z)-eicosatetraenoate
Mass and charge balanced.
Compounds:
- glutathione disulfide (MNXM1371191; chebi:58297), C20H30N6O12S2, charge -2, SMILES [NH3+][C@@H](CCC(=O)N[C@@H](CSSC[C@H](NC(=O)CC[C@H]([NH3+])C(=O)[O-])C(=O)NCC(=O)[O-])C(=O)NCC(=O)[O-])C(=O)[O-]
- 8(S)-HETE (MNXM733001; chebi:34486), C20H32O3, charge 0, SMILES CCCCC/C=C\C/C=C\C=C\[C@@H](O)C/C=C\CCCC(=O)O
- H2O (WATER; mnx:WATER), H2O, charge 0, SMILES [H]O[H]
- H(+) (MNXM1; mnx:PROTON), H, charge 1, SMILES [H+]
- glutathione (MNXM490899; chebi:57925), C10H16N3O6S, charge -1, SMILES [NH3+][C@@H](CCC(=O)N[C@@H](CS)C(=O)NCC(=O)[O-])C(=O)[O-]
- (8S)-hydroperoxy-(5Z,9E,11Z,14Z)-eicosatetraenoate (MNXM91461; chebi:75322), C20H31O4, charge -1, SMILES CCCCC/C=C\C/C=C\C=C\[C@H](C/C=C\CCCC(=O)[O-])OO
EC numbers: 1.11.1.12 (phospholipid-hydroperoxide glutathione peroxidase)

The same reaction in each source database:
- MetaCyc RXN-23433: (8S)-HpETE + 2 glutathione => 8(S)-HETE + H2O + glutathione disulfide
